ywqD
Bacillus subtilis, iPTMnet

Note: the organism is that of the substrates

Substrates (phosphorylation sites) (1):
- ptkA (maintenance protein tyrosine kinase involved in biofilm formation): Y228 (UniProt); PMID 12970183
